Pathway figure: The molecular mechanisms of estrogen receptors
Paper: Cellular targets of estrogen signaling in regeneration of inner ear sensory epithelia. Jennifer S. McCullar, et al. Hear Res. ;252(1-2):61-70. PMC2975607, F1

Caption: Schematic representation of the molecular mechanisms of estrogen receptors. The classical pathway of estrogen signaling is ligand-dependent activation of estrogen receptors (ERs) and direct genomic effects on gene regulation by binding estrogen response elements (ERE). The ligand-dependent indirect genomic regulation of gene transcription includes interaction with other transcription factors (TF). In ligand-dependent signaling the ligand activates either membrane-associated classical ERs and/or the G-protein-coupled receptor, GPR30, to initiate signaling cascades via second messengers. This leads to rapid physiological response without involving gene regulation. The ligand-independent pathway can be stimulated by other signaling pathways, such as growth factor signaling, and elicis both genomic and non-genomic effects. The activated kinases phosphorylate estrogen receptors, initiating dimerization and regulation of gene transcription or activation of second messengers. (Adapted from ).
